Level of organisation: Tissue
Organ: blood plasma
Component: object prostaglandin F2alpha (CHEBI:15553), action decreased
Upstream events: Inhibition, Cyclooxygenase 1 activity
Downstream events: Occurrence, renal ischemia

Name: Decreased, Prostaglandin F2alpha concentration, plasma
Key event 1104, AOP-Wiki

Part of:
- Cyclooxygenase 1 (COX1) inhibition leading to renal failure and mortality (AOP 177, as key event)